N-(30-hydroxytriacontanoyl)-sphinganine (cpd47617) in ModelSEED biochemistry

formula C48H97NO4, charge 0, mass 752.299; SMILES CCCCCCCCCCCCCCC[C@@H](O)[C@H](CO)NC(=O)CCCCCCCCCCCCCCCCCCCCCCCCCCCCCO; InChIKey ADYHEXFRPAZRDF-KBRGEABDSA-N

Synonyms: (4R)-N-(30-hydroxytriacontanoyl)-sphinganine; N-(30-hydroxytriacontanoyl)-C18-sphinganine

MetaCyc CPD-22055

Formed in:
- Sphinganine + 30-hydroxytriacontanoyl-CoA <=> CoA + H+ + N-(30-hydroxytriacontanoyl)-sphinganine (rxn59392)
Consumed in:
- Triglyceride + N-(30-hydroxytriacontanoyl)-sphinganine <=> Diacylglycerides + ceramide E(C30:0)OdS(C18:0) (rxn60197)